Pathway figure: PHENOTYPE-SPECIFIC TREATMENT OF HEART FAILURE WITH PRESERVED EJECTION FRACTION: A MULTIORGAN ROADMAP
Paper: PHENOTYPE-SPECIFIC TREATMENT OF HEART FAILURE WITH PRESERVED EJECTION FRACTION: A MULTIORGAN ROADMAP. Sanjiv J Shah, et al. Circulation. ;134(1):73-90. PMC4930115, F5

Caption: Nitric Oxide (NO) produced by nitric oxide synthases (NOS) stimulates soluble guanylate cyclase (sGC) to produce cyclic guanosine monophosphate (cGMP), which activates protein kinase G (PKG). Inorganic nitrate/nitrite, sGC stimulators and phosphodiesterase (PDE) 5 inhibitors target this pathway. The natriuretic peptides ANP and BNP attach to the natriuretic peptide receptors A/B (NPRA/NPRB). This stimulates receptor guanylate cyclase (rGC) to produce cGMP, which again activates PKG. Neprilysin inhibitors such as sacubitril and PDE9 inhibitors act through this pathway.
